Pathway: N(7)-methylguanine-tRNA biosynthesis
Organism: Burkholderia pseudomallei (strain K96243)

Class: tRNA modification

Member: tRNA (guanine-N(7)-)-methyltransferase, gene trmB (BPSL2642), UniProt Q63RN0, EC 2.1.1.33
  guanosine(46) in tRNA + S-adenosyl-L-methionine = N(7)-methylguanosine(46) in tRNA + S-adenosyl-L-homocysteine [RHEA:42708]
  Function: Catalyzes the formation of N(7)-methylguanine at position 46 (m7G46) in tRNA.
  Evidence for the pathway: by sequence model
